Organism: Burkholderia mallei (strain SAVP1)

Sub-pathway: NAD(+) from deamido-NAD(+) (ammonia route)
Step 1 of 1: NH(3)-dependent NAD(+) synthetase, gene nadE (BMASAVP1_0588), UniProt A1UW43, EC 6.3.1.5
  deamido-NAD(+) + NH4(+) + ATP = AMP + diphosphate + NAD(+) + H(+) [RHEA:21188]
  Function: Catalyzes the ATP-dependent amidation of deamido-NAD to form NAD. Uses ammonia as a nitrogen source.
  Evidence for the pathway: by sequence model

Sub-pathway: iminoaspartate from L-aspartate (dehydrogenase route)
Step 1 of 1: L-aspartate dehydrogenase, gene nadX (BMASAVP1_0312), UniProt A1UVC0, EC 1.4.1.21
  L-aspartate + NADP(+) + H2O = oxaloacetate + NH4(+) + NADPH + H(+) [RHEA:11784]
  L-aspartate + NAD(+) + H2O = oxaloacetate + NH4(+) + NADH + H(+) [RHEA:11788]
  Function: Specifically catalyzes the NAD or NADP-dependent dehydrogenation of L-aspartate to iminoaspartate.
  Evidence for the pathway: by sequence model

Sub-pathway: quinolinate from L-kynurenine
Step 2 of 3: Kynureninase, gene kynU (BMASAVP1_A0651), UniProt A1V194, EC 3.7.1.3
  L-kynurenine + H2O = anthranilate + L-alanine + H(+) [RHEA:16813]
  3-hydroxy-L-kynurenine + H2O = 3-hydroxyanthranilate + L-alanine + H(+) [RHEA:25143]
  Cofactors: pyridoxal 5'-phosphate
  Evidence for the pathway: by sequence model

Sub-pathway: quinolinate from iminoaspartate
Step 1 of 1: Quinolinate synthase, gene nadA (BMASAVP1_A2651), UniProt A1V6U5, EC 2.5.1.72
  iminosuccinate + dihydroxyacetone phosphate => quinolinate + phosphate + 2 H2O + H(+) [RHEA:25888]
  Cofactors: [4Fe-4S] cluster
  Location: Cytoplasm
  Evidence for the pathway: by sequence model

Pathway: NAD(+) biosynthesis (cofactor biosynthesis) in Burkholderia mallei (strain SAVP1).
